Endo-lysosomal system is a complex pathway that is vital to countless processes in the cell, and its dysfunction results in the hallmarks of many diseases
Implications of Altered Endosome and Lysosome Biology in Space Environments. Ian R. D. Johnson, et al. Int J Mol Sci. 2020 Nov;21(21):8205. PMC7663135, F3

The endo-lysosomal system is a complex pathway that is vital to countless processes in the cell, and its dysfunction results in the hallmarks of many diseases. Shown here are some of the findings from studies detailed in this review, revealing many alterations to cell biology in microgravity that are associated with endosomes and lysosomes. Further research into alterations of the endo-lysosomal system in space may provide substantial new knowledge in its involvement in disease pathogenesis to provide new biomarkers or therapeutic targets. ↓↑ depicts up- and downregulation observed in spaceflight or associated analogues. Grey arrows depict potential lysosomal biogenesis trafficking pathways. Black arrows depict action/downstream effects on proteins and pathways.

Possible Homo sapiens genes, matched automatically to the figure's text: EEA1, ROS1, ATG16L1, TFEB, CA1
Possible Mus musculus genes, matched automatically to the figure's text: Eea1, Ros1, Atg16l1, Rab7, Tfeb
